A lipid-related gene of Homo sapiens (LIPID MAPS Proteome Database).

EC Number: 2.3.1.51
Summary: The protein encoded by this gene is an acyltransferase that converts lysophosphatidic acid into phosphatidic acid, which is the second step in the de novo phospholipid biosynthetic pathway. The encoded protein may be an integral membrane protein. Two transcript variants encoding the same protein have been found for this gene. [provided by RefSeq, Jul 2008]
Biophysicochemical Properties: Kinetic parameters: KM=4.78 uM for LPA sn-1 C18:1 ; KM=21.53 uM for C18:1-CoA ; Vmax=6.35 nmol/min/mg enzyme toward LPA sn-1 C18:1 ; Vmax=0.74 nmol/min/mg enzyme toward C18:1-CoA ;
Catalytic Activity: Acyl-CoA + 1-acyl-sn-glycerol 3-phosphate = CoA + 1,2-diacyl-sn-glycerol 3-phosphate.
Function: Converts lysophosphatidic acid (LPA) into phosphatidic acid by incorporating an acyl moiety at the sn-2 position of the glycerol backbone. Acts on LPA containing saturated or unsaturated fatty acids C16:0-C20:4 at the sn-1 position using C18:1, C20:4 or C18:2-CoA as the acyl donor. Also acts on lysophosphatidylcholine, lysophosphatidylinositol and lysophosphatidylserine using C18:1 or C20:4-CoA.
Pathway: Phospholipid metabolism; CDP-diacylglycerol biosynthesis; CDP-diacylglycerol from sn-glycerol 3-phosphate: step 2/3.
Similarity: Belongs to the 1-acyl-sn-glycerol-3-phosphate acyltransferase family.
Subcellular Location: Endoplasmic reticulum membrane; Multi-pass membrane protein. Nucleus envelope.
Tissue Specificity: Widely expressed with highest levels in testis, pancreas and kidney, followed by spleen, lung, adipose tissue and liver.
KEGG pathways: Glycerolipid metabolism; Glycerophospholipid metabolism
Reactome pathways: Synthesis of PA
GO function: 1-acylglycerol-3-phosphate O-acyltransferase activity (NAS)
GO process: CDP-diacylglycerol biosynthetic process (IEA); cellular lipid metabolic process (TAS); glycerophospholipid biosynthetic process (TAS); phosphatidic acid biosynthetic process (TAS); phospholipid biosynthetic process (NAS); phospholipid metabolic process (TAS); small molecule metabolic process (TAS); triglyceride biosynthetic process (TAS)
GO component: endoplasmic reticulum (IDA); endoplasmic reticulum membrane (TAS); integral component of membrane (IEA); membrane (IDA); nucleus (IEA); plasma membrane (IDA)
Domains: Phospholipid/glycerol acyltransferase

Name of this entry: AGPAT3, 1-acylglycerol-3-phosphate O-acyltransferase 3 (Homo sapiens).